nucleolar and coiled-body phosphoprotein 1
KEGG ortholog K25818
Symbol: NOLC1

Functional classification:
- KEGG Orthology (KO) > Brite Hierarchies > Protein families: genetic information processing > Transcription machinery
- Transcription machinery > Eukaryotic type > RNA polymerase I system > Other transcription-related factors > Others

Genes in model organisms:
- Homo sapiens (human): NOLC1
- Mus musculus (house mouse): Nolc1
- Drosophila melanogaster (fruit fly): Nopp140
- Caenorhabditis elegans (nematode): dao-5
- Rattus norvegicus (rat): Nolc1
- Danio rerio (zebrafish): nolc1

Cross-references:
- GO: 0062064 0062065

References:
- Pai CY et al. Cell-cycle-dependent alterations of a highly phosphorylated nucleolar protein p130 are associated with nucleologenesis. J Cell Sci 108 ( Pt 5):1911-20 (1995) PMID:7657714
